KCNH2: pathway-derived functional interactions
Reactome functional interaction network. Organism: Homo sapiens.

KCNH2 acts on [expression control] ANPEP, CD19, COL11A2, ESR1, FLT1, HMOX1, ICAM2, JUN, MMP2, MMP3, MMP9, NANOS3, SETDB1, TGFBR2, TNC, TNNC1, VIM, VWF.
KCNH2 is acted on by [expression control] CEBPB, EGR1, EP300, FOSL2, FOXA2, GATA2, HDAC2, TAL1.
KCNH2 is functionally linked, without direction, to [same complex] KCNAB1, KCNAB2, KCNAB3, KCNE1, KCNE2.